choline degradation III

Source: MetaCyc pathway diagram

Processes:
1. choline => acetaldehyde + trimethylamine
   catalysed by: Dde_3282 (inhibited by 3,3-dimethyl-1-butanol)

Identifier: PWY-7167
